Organism: Mus musculus
Source: CORUM 5.0

Subunits:
Mapre1
Mlph
Myo5a

Complex: EB1-Mlp-myosin Va complex